Reaction: UDP-N-acetyl-D-galactosamine:N-acetylneuraminyl-2,3-alpha-D-galactosyl1,4-beta-D-glucosylceramide beta-1,4-N-acetyl-galactosaminyltransferase
KEGG reaction R04615

[Equation]
UDP-N-acetyl-D-galactosamine + GM3 <=> UDP + N-Acetyl-D-galactosaminyl-1,4-beta-N-acetylneuraminyl-2,3-alpha-D-galactosyl-1,4-beta-D-glucosylceramide

[Compounds]
- UDP (C00015, C9H14N2O12P2)
- UDP-N-acetyl-D-galactosamine (C00203, C17H27N3O17P2)
- GM3 (C04730, C42H73N2O21R)
- N-Acetyl-D-galactosaminyl-1,4-beta-N-acetylneuraminyl-2,3-alpha-D-galactosyl-1,4-beta-D-glucosylceramide (C04924, C50H86N3O26R)

[Substrate-product pairs]
- UDP / UDP-N-acetyl-D-galactosamine (RC00005)
- GM3 / N-Acetyl-D-galactosaminyl-1,4-beta-N-acetylneuraminyl-2,3-alpha-D-galactosyl-1,4-beta-D-glucosylceramide (RC00049)

[Enzymes]
- (EC 2.4.1.-)

[Comment]
- Same as: R06011

[Cross-references]
- RHEA: 13572
